Curated chemical-gene interactions, Comparative Toxicogenomics Database
Organism: Oryctolagus cuniculus

Effects on cell and tissue processes:
- the compound results in decreased manganese ion transmembrane transport, in Reticulocytes, Cells, Cultured (PMID 8735697)
- the compound results in decreased manganese ion transmembrane transport, in Erythrocytes, Cells, Cultured (PMID 8735697)

Compound: Amiloride (MeSH D000584)
